L-isoleucine biosynthesis in Dehalococcoides mccartyi (strain ATCC BAA-2266 / KCTC 15142 / 195) (Dehalococcoides ethenogenes (strain 195))

Class: Amino-acid biosynthesis

Sub-pathway: L-isoleucine from 2-oxobutanoate
Step 2 of 4: Ketol-acid reductoisomerase (NADP(+)), gene ilvC (DET0831), UniProt Q3Z891, EC 1.1.1.86
  (2R)-2,3-dihydroxy-3-methylbutanoate + NADP(+) = (2S)-2-acetolactate + NADPH + H(+) [RHEA:22068]
  (2R,3R)-2,3-dihydroxy-3-methylpentanoate + NADP(+) = (S)-2-ethyl-2-hydroxy-3-oxobutanoate + NADPH + H(+) [RHEA:13493]
  Cofactors: Mg(2+)
  Function: Involved in the biosynthesis of branched-chain amino acids (BCAA). Catalyzes an alkyl-migration followed by a ketol-acid reduction of (S)-2-acetolactate (S2AL) to yield (R)-2,3-dihydroxy-isovalerate. In the isomerase reaction, S2AL is rearranged via a Mg-dependent methyl migration to produce 3-hydroxy-3-methyl-2-ketobutyrate (HMKB). In the reductase reaction, this 2-ketoacid undergoes a metal-dependent reduction by NADPH to yield (R)-2,3-dihydroxy-isovalerate.
  Evidence for the pathway: by sequence model
Step 3 of 4: Dihydroxy-acid dehydratase, gene ilvD (DET0834), UniProt Q3Z888, EC 4.2.1.9
  (2R)-2,3-dihydroxy-3-methylbutanoate => 3-methyl-2-oxobutanoate + H2O [RHEA:24809]
  (2R,3R)-2,3-dihydroxy-3-methylpentanoate => (S)-3-methyl-2-oxopentanoate + H2O [RHEA:27694]
  Cofactors: [2Fe-2S] cluster, Mg(2+)
  Function: Functions in the biosynthesis of branched-chain amino acids. Catalyzes the dehydration of (2R,3R)-2,3-dihydroxy-3-methylpentanoate (2,3-dihydroxy-3-methylvalerate) into 2-oxo-3-methylpentanoate (2-oxo-3-methylvalerate) and of (2R)-2,3-dihydroxy-3-methylbutanoate (2,3-dihydroxyisovalerate) into 2-oxo-3-methylbutanoate (2-oxoisovalerate), the penultimate precursor to L-isoleucine and L-valine, respectively.
  Evidence for the pathway: by sequence model
